# KCNQ2
Organism: Homo sapiens

Complexes listed under this subunit:
KCNQ2 x4 [PDB; PDB:7cr1, PDB:7cr0, PDB:7cr2, PDB:8izy]
KCNQ2-KCNQ3 complex: KCNQ3, KCNQ2 [CORUM; PMID 10781098]